Receptor: FLT4
Organism: Homo sapiens
Protein name: Vascular endothelial growth factor receptor 3

Ligands in cell-cell communication lists:
1. VEGFC (Vascular endothelial growth factor C): listed by Baccin 2019 (via LIANA), CellCall (via LIANA), CellChatDB (via LIANA), CellChatDB v2, CellPhoneDB v5, CellTalkDB, Cellinker (via LIANA), ConnectomeDB2025, EMBRACE (via LIANA), Guide to Pharmacology (via LIANA), HPMR (via LIANA), ICELLNET (via LIANA), ICELLNET v2, Kirouac 2010 (via LIANA), LRdb, NicheNet v1, NicheNet v2, OmniPath ligrecextra, Pavlicev 2017, Qiao 2014, Ramilowski 2015, connectomeDB2020, iTALK; VEGF signalling; secreted signaling; KEGG: hsa04370; Signaling by Vascular endothelial growth factor; ligand-receptor; Growth factor: VEGF family; secreted ligand; literature supported; stimulation; growth factor; PMID 16633338, 16336962, 11532940, 12881528, 8700872, 16530705, 27159393, 8617204, 12810700, 24798152, 23878260, 9435229
2. VEGFD (Vascular endothelial growth factor D): listed by CellCall (via LIANA), CellChatDB (via LIANA), CellChatDB v2, CellPhoneDB v5, CellTalkDB, Cellinker (via LIANA), ConnectomeDB2025, Guide to Pharmacology (via LIANA), ICELLNET (via LIANA), ICELLNET v2, LRdb, NicheNet v1, NicheNet v2, OmniPath ligrecextra, Pavlicev 2017, Qiao 2014, connectomeDB2020; VEGF signalling; secreted signaling; KEGG: hsa04370; Signaling by Vascular endothelial growth factor; ligand-receptor; Growth factor: VEGF family; secreted ligand; stimulation; PMID 16633338, 16336962, 11532940, 9435229, 21148085, 11279005, 18593464
3. PDGFC (Platelet-derived growth factor C): listed by CellCall (via LIANA), CellPhoneDB (via LIANA), CellTalkDB, EMBRACE (via LIANA), Guide to Pharmacology (via LIANA), LIANA consensus, LRdb, NicheNet v1, NicheNet v2, OmniPath ligrecextra, Ramilowski 2015, iTALK; literature supported; stimulation; growth factor; PMID 26198319, 32196115, 32103204
4. COL1A1 (Collagen alpha-1(I) chain): listed by CellTalkDB, EMBRACE (via LIANA), LIANA consensus, LRdb, OmniPath ligrecextra, Ramilowski 2015, iTALK; putative; PMID 32196115
5. COL1A2 (Collagen alpha-2(I) chain): listed by CellTalkDB, EMBRACE (via LIANA), LIANA consensus, LRdb, OmniPath ligrecextra, Ramilowski 2015, iTALK; putative; PMID 32196115
6. FN1 (Fibronectin): listed by CellTalkDB, EMBRACE (via LIANA), LIANA consensus, LRdb, OmniPath ligrecextra, Ramilowski 2015, iTALK; putative; stimulation; PMID 15389531
7. TNF (Tumor necrosis factor): listed by CellPhoneDB (via LIANA), CellTalkDB, LIANA consensus, NicheNet v1; predicted; PMID 32103204
8. DSG1 (Desmoglein-1): listed by Cellinker (via LIANA), NicheNet v2
9. FIGF: listed by Ramilowski 2015, iTALK; literature supported; growth factor
10. 24-Epibrassinolide: listed by MetaLinksDB; metabolite binding; score 339
11. ADAM21 (Disintegrin and metalloproteinase domain-containing protein 21): listed by NicheNet v2
12. CEACAM4 (Cell adhesion molecule CEACAM4): listed by NicheNet v2
13. D-Mannose: listed by MetaLinksDB; metabolite binding; score 439
14. EFNB1 (Ephrin-B1): listed by NicheNet v1; predicted
15. EFNB2 (Ephrin-B2): listed by NicheNet v1; predicted
16. EFNB3 (Ephrin-B3): listed by NicheNet v1; predicted
17. FLRT2 (Leucine-rich repeat transmembrane protein FLRT2): listed by NicheNet v2
18. Fumaric acid: listed by MetaLinksDB; metabolite binding; score 475
19. ILDR2 (Immunoglobulin-like domain-containing receptor 2): listed by NicheNet v2
20. ITGB1 (Integrin beta-1): listed by NicheNet v1; predicted
21. KIR2DS5 (Killer cell immunoglobulin-like receptor 2DS5): listed by NicheNet v2
22. L-2,4-diaminobutyric acid: listed by MetaLinksDB; metabolite binding; score 428
23. LGALS3 (Galectin-3): listed by NicheNet v1; predicted
24. LIPH (Lipase member H): listed by NicheNet v1; predicted
25. Sunitinib: listed by MetaLinksDB; metabolite binding; score 996; metabolite inhibition
26. Trovafloxacin: listed by MetaLinksDB; metabolite binding; score 505
27. VEGFA (Vascular endothelial growth factor A, long form): listed by NicheNet v1; predicted
28. beta-Sitostenone: listed by MetaLinksDB; metabolite binding; score 479
29. vascular endothelial growth factor C (VEGFC): listed by Kirouac 2010